L-lysine biosynthesis via DAP pathway in Mycobacterium sp. (strain KMS)

Class: Amino-acid biosynthesis

Sub-pathway: (S)-tetrahydrodipicolinate from L-aspartate
Step 4 of 4: 4-hydroxy-tetrahydrodipicolinate reductase, gene dapB (Mkms_2153), UniProt A1UEU3, EC 1.17.1.8
  (S)-2,3,4,5-tetrahydrodipicolinate + NAD(+) + H2O = (2S,4S)-4-hydroxy-2,3,4,5-tetrahydrodipicolinate + NADH + H(+) [RHEA:35323]
  (S)-2,3,4,5-tetrahydrodipicolinate + NADP(+) + H2O = (2S,4S)-4-hydroxy-2,3,4,5-tetrahydrodipicolinate + NADPH + H(+) [RHEA:35331]
  Location: Cytoplasm
  Function: Catalyzes the conversion of 4-hydroxy-tetrahydrodipicolinate (HTPA) to tetrahydrodipicolinate.
  Evidence for the pathway: by sequence model

Sub-pathway: DL-2,6-diaminopimelate from LL-2,6-diaminopimelate
Step 1 of 1: Diaminopimelate epimerase, gene dapF (Mkms_2209), UniProt A1UEZ9, EC 5.1.1.7
  (2S,6S)-2,6-diaminopimelate = meso-2,6-diaminopimelate [RHEA:15393]
  Location: Cytoplasm
  Function: Catalyzes the stereoinversion of LL-2,6-diaminopimelate (L,L-DAP) to meso-diaminopimelate (meso-DAP), a precursor of L-lysine and an essential component of the bacterial peptidoglycan.
  Evidence for the pathway: by sequence model
